Relations of Homo sapiens SEPTIN14P23 in Comparative Toxicogenomics Database, through Pathway Commons

SEPTIN14P23 is affected by cadmium dichloride [PMID 26472689].